Reaction catalysed:
- (2E,6E)-farnesyl diphosphate = (+)-amorpha-4,11-diene + diphosphate
Rhea reactions: (2E,6E)-farnesyl diphosphate = (+)-amorpha-4,11-diene + diphosphate (RHEA:18325)
Cofactors recorded on its proteins: Mg(2+) (1), Mn(2+) (1)
Pathways recorded on its proteins:
- Sesquiterpene biosynthesis (1)

Swiss-Prot proteins (1 in 1 organisms):
- Artemisia annua (Sweet wormwood): AMS1 (Q9AR04)

This is EC 4.2.3.24, amorpha-4,11-diene synthase.
Other names: amorphadiene synthase
Class: Lyases (EC 4.-.-.-) > Carbon-oxygen lyases (EC 4.2.-.-) > Acting on phosphates (EC 4.2.3.-)
Comments:
- A key enzyme in the biosynthesis of the antimalarial endoperoxide artemisinin.
- Catalyzes the formation of both olefinic and oxygenated sesquiterpenes, with amorpha-4,11-diene being the major product.
- When geranyl diphosphate is used as a substrate, no monoterpenes are produced.
